Lipoprotein biosynthesis (N-acyl transfer) in Chromobacterium violaceum (strain ATCC 12472 / DSM 30191 / JCM 1249 / CCUG 213 / NBRC 12614 / NCIMB 9131 / NCTC 9757 / MK)

Class: Protein modification

Member: Apolipoprotein N-acyltransferase, gene lnt (CV_4154), UniProt Q7NQI3, EC 2.3.1.269
  N-terminal S-1,2-diacyl-sn-glyceryl-L-cysteinyl-[lipoprotein] + a glycerophospholipid = N-acyl-S-1,2-diacyl-sn-glyceryl-L-cysteinyl-[lipoprotein] + a 2-acyl-sn-glycero-3-phospholipid + H(+) [RHEA:48228]
  Location: Cell inner membrane; Multi-pass membrane protein
  Function: Catalyzes the phospholipid dependent N-acylation of the N-terminal cysteine of apolipoprotein, the last step in lipoprotein maturation.
  Evidence for the pathway: by sequence model
